L-arginine/NO/cGMP/KATP pathway in obesity and diabetes, and the role of phytochemical interventions
Targeting L-arginine/NO/cGMP/KATP pathway by phytochemicals: therapeutic applications and clinical perspectives. Seyede Zahra Hosseini, et al. Front Pharmacol. 2025 Nov 28;16(NA). PMC12698475, F2

The L-arginine/NO/cGMP/KATP pathway in obesity and diabetes, and the role of phytochemical interventions. This schematic illustrates the role of the L-arginine/NO/cGMP/KATP signaling pathway in glucose metabolism, insulin secretion, and metabolic dysfunction. Left panel (Physiological condition): Under normal metabolic conditions, L-arginine-derived NO activates cGMP signaling, which regulates KATP channel activity in pancreatic β-cells and mitochondria. This enhances glucose uptake by adipocytes, stimulates thermogenesis in brown adipose tissue, and promotes insulin secretion following membrane depolarization and Ca2+ influx. These processes collectively improve insulin sensitivity and energy homeostasis. Right panel (Reduced NO in diabetes and obesity): In metabolic diseases such as obesity and type 2 diabetes, NO bioavailability is diminished due to oxidative stress and chronic inflammation. This impairs cGMP signaling, leading to insulin resistance, mitochondrial dysfunction, fat accumulation, and KATP channel abnormalities that contribute to neonatal diabetes and increased cardiovascular risk. Central section (Phytochemical modulation): Phytochemicals restore NO signaling and modulate eNOS and molecular pathways, thereby improving glucose utilization, reducing fat mass and oxidative stress, and enhancing mitochondrial and renal function. These effects counteract metabolic and cardiovascular complications associated with obesity and diabetes. Akt: Protein kinase B, cGMP: Cyclic Guanosine Monophosphate, eNOS: Endothelial Nitric Oxide Synthase, HO-1: Heme Oxygenase-1, NF-κB: Nuclear Factor kappa B, NO: Nitric Oxide, Trx-1: Thioredoxin-1, VEGF: Vascular Endothelial Growth Factor. Figures were Created by Canva

Possible Homo sapiens genes, matched automatically to the figure's text: CD36, FAT1, HMOX1, NOS3, ENO4, VEGFA, VEGFB, VEGFC, VEGFD, PGF, AKT1, AKT2, AKT3, KMT2A, TXN, FBN1
